# ZEB2
Type: protein
Organism: Homo sapiens
Identifier: O60315
Protein name: Zinc finger E-box-binding homeobox 2

Curated causal relations that act on it:
1. CTBP1 (C-terminal-binding protein 1) up-regulates the activity of ZEB2 by binding.
  Evidence (PMID 16061479; Homo sapiens): Polycomb protein Pc2 acts as an SUMO E3 ligase for SIP1. SIP1 is an active transcription repressor for many transcription factors and target genes. SIP1 Sumoylation Disrupts the Recruitment of the Corepressor CtBP
2. SNAI1 (Zinc finger protein SNAI1) increases the expression of ZEB2 by transcriptional regulation.
  Evidence (PMID 18832382; Homo sapiens): We then analyzed the effect of Snail1 depletion on expression of the other four E-cadherin repressors, whose levels become increased by HMGA2 overexpression, Snail2, ZEB1, ZEB2, and Twist in the same panel of cells (Fig. 7, A–C). Depletion of the induced Snail1 levels by the shRNA led to a concomitant and significant decrease in Snail2, ZEB1, and ZEB2 mRNA levels. In the case of ZEB1 and ZEB2, their expression was decreased almost down to the levels of the parental epithelial cells (NMuMG-m). In contrast, Twist levels remained unaltered by the knock-down of endogenous Snail1 (Fig. 7C). These results demonstrate that Snail1 regulates specifically the expression of Snail2, ZEB1, and ZEB2 but not that of Twist. The data suggest that HMGA2 causes EMT by inducing at least two primary transcriptional mediators of this process, Snail1 and Twist.
3. FBXO45 (F-box/SPRY domain-containing protein 1) destabilizes ZEB2 by binding.
  Evidence (PMID 25460509; Homo sapiens, HEK-293 cell): One of the hallmarks of EMT is loss of E-cadherin and gain of N-cadherin expression, which are regulated by the core EMT-inducing transcription factors (EMT-TFs), such as Zeb1/2, Snai1/2 and Twist1. Here, we find that EMT-TFs can be dynamically degraded by an atypical ubiquitin E3 ligase complex Skp1-Pam-Fbxo45 (SPFFbxo45) through the ubiquitin proteasome system (UPS). The key step is recognition of EMT-TFs by Fbxo45 through its SPRY domain for Zeb2, or F-box domain for the other three EMT-TFs Snai1, Snai2 and Twist1, respectively.
4. miR221 (microRNA) represses the expression of ZEB2 by destabilization.
  Evidence (PMID 26762731; Mus musculus): We identified miR-143 as a regulator of the insulin growth factor-binding protein 5 (Igfbp5) in primary myoblasts and show that the expression of miR-143 and its target gene is disrupted in satellite cells from old mice.
5. Skp1-Pam E3 (complex: MYCBP2, SKP1) destabilizes ZEB2 by polyubiquitination.
  Evidence (PMID 25460509; Homo sapiens, HEK-293 cell): One of the hallmarks of EMT is loss of E-cadherin and gain of N-cadherin expression, which are regulated by the core EMT-inducing transcription factors (EMT-TFs), such as Zeb1/2, Snai1/2 and Twist1. Here, we find that EMT-TFs can be dynamically degraded by an atypical ubiquitin E3 ligase complex Skp1-Pam-Fbxo45 (SPFFbxo45) through the ubiquitin proteasome system (UPS). The key step is recognition of EMT-TFs by Fbxo45 through its SPRY domain for Zeb2, or F-box domain for the other three EMT-TFs Snai1, Snai2 and Twist1, respectively.
6. hsa-miR-141-3p (microRNA) destabilizes ZEB2 by post transcriptional regulation.
  Evidence (PMID 18376396; Homo sapiens): On the basis of the preceding observations, we surmised that a function of miR-205 and the miR-200 family is to prevent expression of ZEB1 and SIP1 in epithelial cells, which may otherwise trigger EMT by downregulating E-cadherin, and further, that downregulation of the microRNAs may be sufficient to initiate EMT. To test this, we examined the effect of the microRNA inhibitors on cell phenotype.We found that all five members of the microRNA-200 family (miR-200a, miR-200b, miR-200c, miR-141 and miR-429) and miR-205 were markedly downregulated in cells that had undergone EMT in response to transforming growth factor (TGF)-β or to ectopic expression of the protein tyrosine phosphatase Pez.Together, these microRNAs cooperatively regulate expression of the E-cadherin transcriptional repressors ZEB1 (also known as δEF1) and SIP1 (also known as ZEB2), factors previously implicated in EMT and tumour metastasis.
7. hsa-miR-200a-3p (microRNA) destabilizes ZEB2 by post transcriptional regulation.
  Evidence (PMID 18376396; Homo sapiens): On the basis of the preceding observations, we surmised that a function of miR-205 and the miR-200 family is to prevent expression of ZEB1 and SIP1 in epithelial cells, which may otherwise trigger EMT by downregulating E-cadherin, and further, that downregulation of the microRNAs may be sufficient to initiate EMT. To test this, we examined the effect of the microRNA inhibitors on cell phenotype.We found that all five members of the microRNA-200 family (miR-200a, miR-200b, miR-200c, miR-141 and miR-429) and miR-205 were markedly downregulated in cells that had undergone EMT in response to transforming growth factor (TGF)-β or to ectopic expression of the protein tyrosine phosphatase Pez.Together, these microRNAs cooperatively regulate expression of the E-cadherin transcriptional repressors ZEB1 (also known as δEF1) and SIP1 (also known as ZEB2), factors previously implicated in EMT and tumour metastasis.
8. hsa-miR-200c-3p (microRNA) destabilizes ZEB2 by post transcriptional regulation.
  Evidence (PMID 18376396; Homo sapiens): On the basis of the preceding observations, we surmised that a function of miR-205 and the miR-200 family is to prevent expression of ZEB1 and SIP1 in epithelial cells, which may otherwise trigger EMT by downregulating E-cadherin, and further, that downregulation of the microRNAs may be sufficient to initiate EMT. To test this, we examined the effect of the microRNA inhibitors on cell phenotype.We found that all five members of the microRNA-200 family (miR-200a, miR-200b, miR-200c, miR-141 and miR-429) and miR-205 were markedly downregulated in cells that had undergone EMT in response to transforming growth factor (TGF)-β or to ectopic expression of the protein tyrosine phosphatase Pez.Together, these microRNAs cooperatively regulate expression of the E-cadherin transcriptional repressors ZEB1 (also known as δEF1) and SIP1 (also known as ZEB2), factors previously implicated in EMT and tumour metastasis.
9. hsa-mir-200b-3p (microRNA) destabilizes ZEB2 by post transcriptional regulation.
  Evidence (PMID 18376396; Homo sapiens): On the basis of the preceding observations, we surmised that a function of miR-205 and the miR-200 family is to prevent expression of ZEB1 and SIP1 in epithelial cells, which may otherwise trigger EMT by downregulating E-cadherin, and further, that downregulation of the microRNAs may be sufficient to initiate EMT. To test this, we examined the effect of the microRNA inhibitors on cell phenotype.We found that all five members of the microRNA-200 family (miR-200a, miR-200b, miR-200c, miR-141 and miR-429) and miR-205 were markedly downregulated in cells that had undergone EMT in response to transforming growth factor (TGF)-β or to ectopic expression of the protein tyrosine phosphatase Pez.Together, these microRNAs cooperatively regulate expression of the E-cadherin transcriptional repressors ZEB1 (also known as δEF1) and SIP1 (also known as ZEB2), factors previously implicated in EMT and tumour metastasis.
10. miR-429 (microRNA) destabilizes ZEB2 by post transcriptional regulation.
  Evidence (PMID 18376396; Homo sapiens): On the basis of the preceding observations, we surmised that a function of miR-205 and the miR-200 family is to prevent expression of ZEB1 and SIP1 in epithelial cells, which may otherwise trigger EMT by downregulating E-cadherin, and further, that downregulation of the microRNAs may be sufficient to initiate EMT. To test this, we examined the effect of the microRNA inhibitors on cell phenotype.We found that all five members of the microRNA-200 family (miR-200a, miR-200b, miR-200c, miR-141 and miR-429) and miR-205 were markedly downregulated in cells that had undergone EMT in response to transforming growth factor (TGF)-β or to ectopic expression of the protein tyrosine phosphatase Pez.Together, these microRNAs cooperatively regulate expression of the E-cadherin transcriptional repressors ZEB1 (also known as δEF1) and SIP1 (also known as ZEB2), factors previously implicated in EMT and tumour metastasis.
11. mir-205 (non-coding RNA) destabilizes ZEB2 by post transcriptional regulation.
  Evidence (PMID 18376396; Homo sapiens): On the basis of the preceding observations, we surmised that a function of miR-205 and the miR-200 family is to prevent expression of ZEB1 and SIP1 in epithelial cells, which may otherwise trigger EMT by downregulating E-cadherin, and further, that downregulation of the microRNAs may be sufficient to initiate EMT. To test this, we examined the effect of the microRNA inhibitors on cell phenotype.We found that all five members of the microRNA-200 family (miR-200a, miR-200b, miR-200c, miR-141 and miR-429) and miR-205 were markedly downregulated in cells that had undergone EMT in response to transforming growth factor (TGF)-β or to ectopic expression of the protein tyrosine phosphatase Pez.Together, these microRNAs cooperatively regulate expression of the E-cadherin transcriptional repressors ZEB1 (also known as δEF1) and SIP1 (also known as ZEB2), factors previously implicated in EMT and tumour metastasis.
12. CBX4 (E3 SUMO-protein ligase CBX4) destabilizes ZEB2 by sumoylation at Lys866 (PLNLTFIkKEFSNSN), Lys391 (QTGLLKIkTEPLDFN).
  Evidence (PMID 16061479; Chlorocebus aethiops, COS-1 cell): Pc2 can act directly as an E3 ligase for SIP1 sumoylation.SIP1 sumoylation having a negative effect on its repression of E-cadherin transcription.
13. CBX4 (E3 SUMO-protein ligase CBX4) down-regulates the activity of ZEB2 by sumoylation.
  Evidence (PMID 16061479; Homo sapiens, HEK-293 cell): Polycomb protein Pc2 acts as an SUMO E3 ligase for SIP1. SIP1 is an active transcription repressor for many transcription factors and target genes. SIP1 Sumoylation Disrupts the Recruitment of the Corepressor CtBP